Organism: Homo sapiens
Source: PhosphoSitePlus regulatory sites

Modified sites with a known effect (1):
- K126 acetylation: VSFNQLMkGLGQKPL | function: molecular association, regulation | protein binding: GK (induced) | PMID 29296001

Protein: GCKR (glucokinase regulator)
Protein type: Inhibitor; Mitochondrial
UniProt: Q14397
